Organism: Homo sapiens
Source: DisGeNet, disease

Members (5):
DPP6, KCNE5, KCNJ8, RYR2, SCN5A

Category: Paroxysmal familial ventricular fibrillation